adrenergic receptor alpha-1A
KEGG ortholog K04135
Symbol: ADRA1A

Pathways
  Calcium signaling pathway (map04020)
  cGMP-PKG signaling pathway (map04022)
  Neuroactive ligand-receptor interaction (map04080)
  Hormone signaling (map04081)
  Neuroactive ligand signaling (map04082)
  AMPK signaling pathway (map04152)
  Adrenergic signaling in cardiomyocytes (map04261)
  Vascular smooth muscle contraction (map04270)
  map04900 (map04900)
  Salivary secretion (map04970)

Functional classification
  KEGG Orthology (KO) > Brite Hierarchies > Protein families: signaling and cellular processes > G protein-coupled receptors
  G protein-coupled receptors > Rhodopsin family > Biogenic amine > Adrenaline

Genes in model organisms
  Homo sapiens (human): ADRA1A
  Mus musculus (house mouse): Adra1a
  Rattus norvegicus (rat): Adra1a
  Danio rerio (zebrafish): adra1ab, adra1aa

Cross-references
  GO: 0004937

References
  Schwinn DA et al. Cloning and pharmacological characterization of human alpha-1 adrenergic receptors: sequence corrections and direct comparison with other species homologues. J Pharmacol Exp Ther 272:134-42 (1995) PMID:7815325
